EC 1.4.3.4: monoamine oxidase (BRENDA) (part 5 of 32)

Substrates and products (continued):
- dopamine + H2O + O2 -> (3,4-dihydroxyphenyl)acetaldehyde + NH3 + H2O2; Aspergillus niger, Homo sapiens, Rattus norvegicus, Danio rerio, Katsuwonus pelamis, Oncorhynchus keta [Schilling 1995, Li 2002, Nandigama 2001, Tipton 1973, Houslay 1974, Pearce 1983, McCauley 1978, Tao 2005, Anichtchik 2006, Dasgupta 2017, Basova 2013b, Basova 2015]
- dopamine + H2O + O2 -> (3,4-dihydroxyphenyl)acetaldehyde + NH3 + H2O2 (nonselective substrate); Bos taurus [Salach 1979]
- ethanolamine + H2O + O2 -> glycolaldehyde + NH3 + H2O2 (50% activity compared to n-propylamine); Narcissus tazetta [Cui 2013]
- ethylamine + H2O + O2 -> ethanal + NH3 + H2O2; Aspergillus niger [Suzuki 1972]
- ethylamine + H2O + O2 -> ethanal + NH3 + H2O2 (84% activity compared to n-propylamine); Narcissus tazetta [Cui 2013]
- heptamethyleneimine + H2O + O2 -> ?; Aspergillus niger [Rios-Solis 2015]
- heptan-2-amine + H2O + O2 -> heptan-2-one + NH3 + H2O2 (87% relative activity, enzyme variant D9); Aspergillus niger [Herter 2018]
- hexamethyleneimine + H2O + O2 -> ?; Aspergillus niger [Rios-Solis 2015]
- hexylamine + H2O + O2 -> hexanal + NH3 + H2O2 (7% activity compared to n-propylamine); Narcissus tazetta [Cui 2013]
- histamine + H2O + O2 -> 1H-imidazol-4-ylacetaldehyde + NH3 + H2O2; Pusa hispida ladogensis [Basova 2013a]
- histamine + H2O + O2 -> 1H-imidazol-4-ylacetaldehyde + NH3 + H2O2 (reaction with MAO-B at 1 mM substrate, no activity at 0.1 mM substrate); Rattus norvegicus [Ochiai 2006]
- histamine + H2O + O2 -> ? (reaction with MAO-A at 1 mM substrate, no activity at 0.1 mM substrate); Rattus norvegicus [Ochiai 2006]
- histamine + O2 + H2O -> 1H-imidazol-4-ylacetaldehyde + NH3 + H2O2; Rattus norvegicus [Ochiai 2006]
- kynuramine + H2O + O2 -> 3-(2-aminophenyl)-3-oxopropanal + NH3 + H2O2; Bos taurus, Homo sapiens, Sus scrofa, Rattus norvegicus, Mus musculus [Erwin 1967, Li 2002, Nandigama 2001, Ramsay 1991a, Oreland 1971, Weyler 1985, Ramsay 1991b, Herraiz 2005, Markoglou 2004, Dittmann 2004, Jones 2005, Vintem 2005, Novaroli 2005, Chimenti 2006a, Chimenti 2005, Catto 2006, Upadhyay 2008a, Ke 2008, Chimenti 2008, Herraiz 2007, Carotti 2007, La Regina 2007, Cruz 2007, Wang 2007, Lee 2008b]
- kynuramine + H2O + O2 -> 3-(2-aminophenyl)-3-oxopropanal + NH3 + H2O2; further papers [van Diermen 2009, Perez-Neri 2009, Wang 2009b, Saidemberg 2009, Milczek 2011, Pisani 2013]
- kynuramine + H2O + O2 -> 3-(2-aminophenyl)-3-oxopropanal + NH3 + H2O2 (MAO-A); Bos taurus, Homo sapiens [Chimenti 2006b, Dunn 2008, Wang 2009a]
- kynuramine + H2O + O2 -> 3-(2-aminophenyl)-3-oxopropanal + NH3 + H2O2 (MAO-B); Bos taurus [Chimenti 2006b]
- kynuramine + H2O + O2 -> 3-(2-aminophenyl)-3-oxopropanal + NH3 + H2O2 (monoamine oxidase A); Homo sapiens [Hubalek 2005]
- kynuramine + H2O + O2 -> 3-(2-aminophenyl)-3-oxopropanal + NH3 + H2O2 (nonselective substrate); Rattus norvegicus [Youdim 1987]
- kynuramine + H2O + O2 -> 4-hydroxyquinoline + NH3 + H2O2; Homo sapiens [Chirkova 2018]
- kynuramine + H2O + O2 -> 4-hydroxyquinoline + NH3 + H2O2 (a method is decribed to measure MAO activity and inhibition based on the oxidation of kynuramine determined by HPLC-DAD, combined in the same assay with the oxidation of a peroxidase substrate); Homo sapiens [Herraiz 2018]
- kynuramine + H2O + O2 -> ?; Rattus norvegicus, Homo sapiens [Carotti 2007, Luehr 2010]
- kynuramine + O2 -> 4-hydroxyquinoline + NH3 + H2O2; Homo sapiens, Papio anubis, Danio rerio, Rattus norvegicus [Strydom 2010, Ke 2009, Prins 2010, Herraiz 2010, BRENDA reference 712076, Arslan 2010, Sampaio 2016]
- methoxytryptamine + H2O + O2 -> ?; Rattus norvegicus, Mus musculus [Houslay 1974, Carpene 2006]
- methyl pyrrolidine + H2O + O2 -> ?; Aspergillus niger [Rios-Solis 2015]
- methylamine + H2O + O2 -> formaldehyde + NH3 + H2O2 (34% activity compared to n-propylamine); Narcissus tazetta [Cui 2013]
- n-butylamine + H2O + O2 -> butyraldehyde + NH3 + H2O2 (98% activity compared to n-propylamine); Narcissus tazetta [Cui 2013]
- n-butylamine + H2O + O2 <=> butyraldehyde + NH3 + H2O2; Aspergillus niger, Sus scrofa [Suzuki 1972, Lindström 1974]
- N-methyl-1-phenylethan-1-amine + H2O + O2 -> 1-phenylethan-1-one + methylamine + H2O2 (14% relative activity, enzyme variant D9); Aspergillus niger [Herter 2018]
- N-methylhistamine + H2O + O2 -> 1H-imidazol-4-ylacetaldehyde + methylamine + H2O2; Pusa hispida ladogensis, Lampetra fluviatilis, Huso huso, Acipenser gueldenstaedtii, Acipenser persicus, Acipenser stellatus, Katsuwonus pelamis, Oncorhynchus keta [Basova 2013a, Yagodina 2013a, Yagodina 2013b, Basova 2013b, Basova 2015]
- n-pentylamine + H2O + O2 -> pentaldehyde + NH3 + H2O2 (56% activity compared to n-propylamine); Narcissus tazetta [Cui 2013]
- n-propylamine + H2O + O2 -> propionaldehyde + NH3 + H2O2 (100% activity); Narcissus tazetta [Cui 2013]
- N1-(thiophen-2-ylmethyl)dodecane-1,12-diamine + H2O + O2 -> 12-[(thiophen-2-ylmethyl)amino]dodecanal + NH3 + H2O2; Homo sapiens [Bonaiuto 2013]
- N1-benzyl-N1-methyldodecane-1,12-diamine + H2O + O2 -> 12-[benzyl(methyl)amino]dodecanal + NH3 + H2O2; Homo sapiens [Bonaiuto 2013]
- N1-benzyldodecane-1,12-diamine + H2O + O2 -> 12-(benzylamino)dodecanal + NH3 + H2O2; Homo sapiens [Bonaiuto 2013]
- noradrenaline + H2O + O2 -> (2R)-(3,4-dihydroxyphenyl)(hydroxy)acetaldehyde + NH3 + H2O2; Huso huso, Acipenser gueldenstaedtii, Acipenser persicus, Acipenser stellatus, Katsuwonus pelamis, Oncorhynchus keta [Yagodina 2013b, Basova 2013b, Basova 2015]
- noradrenaline + H2O + O2 -> ?; Pusa hispida ladogensis [Basova 2013a]
- p-nitrobenzylamine + H2O + O2 -> 4-nitrobenzaldehyde + NH3 + H2O2 (insights into the interactions that take place on activation of the amine substrate by the aromatic cage residues in MAO-B Tyr398 and Try435); Homo sapiens [Akyuez 2007]
- p-nitrobenzylamine + H2O + O2 -> 4-nitrobenzaldehyde + NH3 + H2O2 (poor substrate for wild-type enzyme and mutant enzymes Y435H and Y435F); Homo sapiens [Li 2006]
- p-nitrophenylethylamine + H2O + O2 -> 4-nitrophenylacetaldehyde + NH3 + H2O2 (good substrate for wild-type and mutant enzymes Y435H, Y435F, Y435L and Y435W); Homo sapiens [Li 2006]
- p-trifluoromethyl-benzylamine + H2O + O2 -> 4-trifluoromethylbenzaldehyde + NH3 + H2O2; Homo sapiens [Li 2006]
- p-tyramine + H2O + O2 -> (4-hydroxyphenyl)acetaldehyde + NH3 + H2O2; Homo sapiens, Rattus norvegicus [Ucar 2005, Goekhan-Kelekci 2009]
- p-tyramine + H2O + O2 -> (4-hydroxyphenyl)acetaldehyde + NH3 + H2O2 (MAO-B); Rattus norvegicus [Gökhan-Kelekci 2007]
- p-tyramine + H2O + O2 -> 4-hydroxyphenylethanal + NH3 + H2O2 (monoamine oxidase A); Rattus norvegicus [Palaska 2008]
- p-tyramine + H2O + O2 -> 4-hydroxyphenylethanal + NH3 + H2O2 (monoamine oxidase B); Rattus norvegicus [Palaska 2008]
- phenylbutylamine + H2O + O2 -> 2-phenylbutanal + NH3 + H2O2 + NH3 + H2O2; Homo sapiens [Milczek 2011]
- phenylethylamine + H2O + O2 -> 2-phenylethanal + NH3 + H2O2; Homo sapiens, Danio rerio, Rattus norvegicus [Geha 2002, Vintem 2005, Anichtchik 2006, Cruz 2007, Wang 2007, Speiser 2008]
- phenylethylamine + H2O + O2 -> 2-phenylethanal + NH3 + H2O2 (MAO-A); Homo sapiens [Dunn 2008, Wang 2009a]
- phenylethylamine + H2O + O2 -> 2-phenylethanal + NH3 + H2O2 + NH3 + H2O2; Homo sapiens [Milczek 2011]
- phenylethylamine + H2O + O2 -> phenylethanal + NH3 + H2O2; Homo sapiens [Gabilondo 2008]
- pyrrolidine + 2,4,5-trihydroxyphenylalanine quinone + H2O + O2 -> ? + H2O2 + NH3; Bos taurus [Lee 2002]
- pyrrolidine + H2O + O2 -> ?; Aspergillus niger [Rios-Solis 2015]
- RCH2NH2 + H2O + O2 -> RCHO + NH3 + H2O2; Homo sapiens, Bos taurus, Rattus norvegicus, Sus scrofa [Li 2002, Nandigama 2001, Ramsay 1991a, Veryovkina 1972, Tipton 1973, Akopyan 1972, Norstrand 1973, Stadt 1982, Weyler 1985, Inagaki 1986, Husain 1982, Kuttab 1994, Hiro 1996]
- RCH2NH2 + H2O + O2 -> RCHO + NH3 + H2O2 (3-hydroxytyramine); Sus scrofa [Oreland 1971]
- RCH2NH2 + H2O + O2 -> RCHO + NH3 + H2O2 (4-hydroxy-3-methoxy-2-phenylethylamine, nonselective substrate, 4-methoxy-2-phenylethylamine, 5-methoxytryptamine); Rattus norvegicus [Houslay 1974]
- RCH2NH2 + H2O + O2 -> RCHO + NH3 + H2O2 (5-hydroxytryptamine, MAO-A selective substrate); Bos taurus, Rattus norvegicus, Homo sapiens [Erwin 1967, Houslay 1974, Dennick 1977, Pearce 1983, Balsa 1989, Roth 1980, Salach 1979, Gottowik 1993]
- RCH2NH2 + H2O + O2 -> RCHO + NH3 + H2O2 (alpha-methylbenzylamine); Bos taurus, Sus scrofa [Dugal 1977, Lindström 1974]
- RCH2NH2 + H2O + O2 -> RCHO + NH3 + H2O2 (amylamine); Sus scrofa [Tipton 1968, Oreland 1971, Lindström 1974]
- RCH2NH2 + H2O + O2 -> RCHO + NH3 + H2O2 (benzylhydrazine); Bos taurus [Dugal 1977]
- RCH2NH2 + H2O + O2 -> RCHO + NH3 + H2O2 (isoamylamine); Sus scrofa [Oreland 1971]
- RCH2NH2 + H2O + O2 -> RCHO + NH3 + H2O2 (n-butylamine); Aspergillus niger [Suzuki 1972]
- RCH2NH2 + H2O + O2 -> RCHO + NH3 + H2O2 (no activity with histamine); Aspergillus niger, Bos taurus, Sus scrofa [Schilling 1995, Erwin 1967, Tipton 1968, Oreland 1971]
- RCH2NH2 + H2O + O2 -> RCHO + NH3 + H2O2 (no activity with octopamine); Aspergillus niger [Schilling 1995]
- RCH2NH2 + H2O + O2 -> RCHO + NH3 + H2O2 (no activity with spermidine); Sus scrofa [Tipton 1968, Oreland 1971]
- RCH2NH2 + H2O + O2 -> RCHO + NH3 + H2O2 (no activity with spermine); Sus scrofa [Oreland 1971]
- RCH2NH2 + H2O + O2 -> RCHO + NH3 + H2O2 (norepinephrine); Aspergillus niger, Rattus norvegicus [Schilling 1995, McCauley 1978]
- RCH2NH2 + H2O + O2 -> RCHO + NH3 + H2O2 (o-, m-, p-chlorobenzylamine); Sus scrofa [Lindström 1974]
- RCH2NH2 + H2O + O2 -> RCHO + NH3 + H2O2 (octopamine); Rattus norvegicus [McCauley 1978]
- RCH2NH2 + H2O + O2 -> RCHO + NH3 + H2O2 (oxidizes primary, secondary and tertiary amines); Bos taurus [Erwin 1967]
- RCH2NH2 + H2O + O2 -> RCHO + NH3 + H2O2 (phenylethylhydrazine); Sus scrofa [Oreland 1971]
- RCH2NH2 + H2O + O2 -> RCHO + NH3 + H2O2 (specificity); Bos taurus, Rattus norvegicus [Erwin 1967, Houslay 1974, Dugal 1977, Youdim 1987]
- RCH2NH2 + H2O + O2 <=> RCHO + NH3 + H2O2 (phenylethylhydrazine); Rattus norvegicus, Sus scrofa [Tipton 1971]
- RCH2NHR' + H2O + O2 -> RCHO + R'NH2 + H2O2; Aspergillus niger [Ramesh 2014]
- serotonin + H2O + O2 -> (5-hydroxy-1H-indol-3-yl)acetaldehyde + NH3 + H2O2; Aspergillus niger, Homo sapiens, Rattus norvegicus, Sus scrofa, Oryctolagus cuniculus, Macaca fuscata, Danio rerio, Neogale vison, Pusa hispida ladogensis, Huso huso, Acipenser gueldenstaedtii, Acipenser persicus, Acipenser stellatus, Katsuwonus pelamis, Oncorhynchus keta [Schilling 1995, Li 2002, Ma 2002, Oreland 1971, Veryovkina 1972, Houslay 1974, Stadt 1982, McCauley 1978, Inagaki 1986, Hiro 1996, Ucar 2002, Geha 2002, Egashira 2003, Guimaraes 2003, Vintem 2005, Anichtchik 2006, Bertini 2005, Chimenti 2007, Wang 2007, Speiser 2008, Ramadan 2007, Wu 2009, Wang 2009b, Saidemberg 2009, Iagodina 2008]
- serotonin + H2O + O2 -> (5-hydroxy-1H-indol-3-yl)acetaldehyde + NH3 + H2O2; further papers [Basova 2013a, Yagodina 2013b, Basova 2013b, Basova 2015]
- serotonin + H2O + O2 -> (5-hydroxy-1H-indol-3-yl)acetaldehyde + NH3 + H2O2 (27% activity compared to tyramine); Rana temporaria [Yagodina 2010]
- serotonin + H2O + O2 -> (5-hydroxy-1H-indol-3-yl)acetaldehyde + NH3 + H2O2 (85% activity compared to tyramine); Pelophylax ridibundus [Yagodina 2010]
- serotonin + H2O + O2 -> (5-hydroxy-1H-indol-3-yl)acetaldehyde + NH3 + H2O2 (MAO-A); Homo sapiens [Wang 2009a]
- serotonin + H2O + O2 -> (5-hydroxy-1H-indol-3-yl)acetaldehyde + NH3 + H2O2 (monoamine oxidase A); Homo sapiens [Tao 2005]
- serotonin + H2O + O2 -> (5-hydroxy-1H-indol-3-yl)acetaldehyde + NH3 + H2O2 (reaction with MAO-A); Rattus norvegicus [Ochiai 2006]
- serotonin + H2O + O2 -> (5-hydroxy-1H-indol-3-yl)acetaldehyde + NH3 + H2O2 (substrate of MAO-A); Rattus norvegicus [Vilches-Herrera 2009]
- serotonin + H2O + O2 <=> (5-hydroxy-1H-indol-3-yl)acetaldehyde + NH3 + H2O2; Homo sapiens [Tao 2005]
- serotonin + O2 + H2O -> (5-hydroxy-1H-indol-3-yl)acetaldehyde + NH3 + H2O2 (5-hydroxytryptamine, MAO-A); Rattus norvegicus [Ochiai 2006]
- tryptamine + H2O + O2 -> 1-H-indol-3-yl-acetaldehyde + NH3 + H2O2; Rattus norvegicus, Neogale vison [Ma 2002, Houslay 1974, Iagodina 2008]
- tryptamine + H2O + O2 -> 1-H-indol-3-yl-acetaldehyde + NH3 + H2O2 (73% activity compared to tyramine); Rana temporaria [Yagodina 2010]
- tryptamine + H2O + O2 -> 1-H-indol-3-yl-acetaldehyde + NH3 + H2O2 (80% activity compared to tyramine); Pelophylax ridibundus [Yagodina 2010]
- tryptamine + H2O + O2 -> 1H-indol-3-yl-acetaldehyde + NH3 + H2O2; Bos taurus, Sus scrofa, Homo sapiens [Erwin 1967, Oreland 1971, Tipton 1973, Salach 1979]
- tryptamine + H2O + O2 -> ?; Mus musculus, Katsuwonus pelamis, Oncorhynchus keta [Carpene 2006, Basova 2013b, Basova 2015]
- tyramine + H2O + O2 -> (4-hydroxyphenyl)acetaldehyde + NH3 + H2O2; Bos taurus, Rattus norvegicus, Rattus norvegicus MAO-A, Sus scrofa, Homo sapiens, Danio rerio, Oryctolagus cuniculus, Lontra canadensis, Poecilia reticulata, Neogale vison [Erwin 1967, Ma 2002, Oreland 1971, Veryovkina 1972, Tipton 1973, Houslay 1974, Dennick 1977, Stadt 1982, McCauley 1978, Balsa 1989, Hiro 1996, Ucar 2002, Anichtchik 2006, Coatrieux 2007, Basu 2007, Sunal 2007, Senatori 2009, Iagodina 2008]
- tyramine + H2O + O2 -> (4-hydroxyphenyl)acetaldehyde + NH3 + H2O2 (100% activity); Rana temporaria, Pelophylax ridibundus [Yagodina 2010]

References:
[Schilling 1995] Schilling, B.; Lerch, K. Amine oxidases from Aspergillus niger: identification of a novel flavin-dependent enzyme (1995), Biochim. Biophys. Acta, 1243, 529-537.
[Erwin 1967] Erwin, V.G.; Hellerman, L. Mitochondrial monoamine oxidase. I. Purification and characterization of the bovine kidney enzyme (1967), J. Biol. Chem., 242, 4230-4238.
[Tipton 1968] Tipton, K.F. The prosthetic groups of pig brain mitochondrial monoamine oxidase (1968), Biochim. Biophys. Acta, 159, 451-459.
[Li 2002] Li, M.; Hubalek, F.; Newton-Vinson, P.; Edmondson, D.E. High-level expression of human liver monoamine oxidase A in Pichia pastoris: comparison with the enzyme expressed in Saccharomyces cerevisiae (2002), Protein Expr. Purif., 24, 152-162.
[Nandigama 2001] Nandigama, R.K.; Miller, J.R.; Edmondson, D.E. Loss of serotonin oxidation as a component of the altered substrate specificity in the Y444F mutant of recombinant human liver MAO A (2001), Biochemistry, 40, 14839-14846.
[Ramsay 1991a] Ramsay, R.R.; Singer, T.P. The kinetic mechanisms of monoamine oxidases A and B (1991), Biochem. Soc. Trans., 19, 219-223.
[Ma 2002] Ma, J.; Ito, A. Tyrosine residues near the FAD binding site are critical for FAD binding and for the maintenance of the stable and active conformation of rat monoamine oxidase A (2002), J. Biochem., 131, 107-111.
[Oreland 1971] Oreland, L. Purification and properties of pig liver mitochondrial monoamine oxidase (1971), Arch. Biochem. Biophys., 146, 410-412.
[Veryovkina 1972] Veryovkina, L.V.; Samed, M.M.A.; Gorkin, V.Z. Mitochondrial monoamine oxidase of rat liver: reversible qualitative alterations in catalytic properties (1972), Biochim. Biophys. Acta, 258, 56-70.
[Tipton 1971] Tipton, K.F.; Spires, I.P.C. The kinetics of phenethylhydrazine oxidation by monoamine oxidase (1971), Biochem. J., 125, 521-524.
[Tipton 1973] Tipton, M.F.; Houslay, M.D.; Garrett, N.J. Rapid screening assay for revertants derived from MSV-transformed cells (1973), Nature, 246, 213-214.
[Suzuki 1972] Suzuki, H.; Ogura, Y.; Yamada, H. Kinetic studies on the amine oxidase reaction (1972), J. Biochem., 72, 703-712.
[Houslay 1974] Houslay, M.D.; Tipton, K.F. A kinetic evaluation of monoamine oxidase activity in rat liver mitochondrial outer membranes (1974), Biochem. J., 139, 645-652.
[Akopyan 1972] Akopyan, Z.I.; Kulygina, A.A.; Terzeman, I.I.; Gorkin, V.Z. Induced appearance of adenylate-deaminating activity in highly purified bovine liver mitochondrial monoamine oxidase (1972), Biochim. Biophys. Acta, 289, 44-56.
[Norstrand 1973] Norstrand, I.F.; Glantz, M.D. Purification and properties of human liver monoamine oxidase (1973), Arch. Biochem. Biophys., 158, 1-11.
[Dennick 1977] Dennick, R.G.; Mayer, R.J. Purification and immunochemical characterization of monoamine oxidase from rat and human liver (1977), Biochem. J., 161, 167-174.
[Pearce 1983] Pearce, L.B.; Roth, J.A. Human brain monoamine oxidase: solubilization and kinetics of inhibition by octylglucoside (1983), Arch. Biochem. Biophys., 224, 464-472.
[Stadt 1982] Stadt, M.A.; Banks, P.A.; Kobes, R.D. Purification of rat liver monoamine oxidase by octyl glucoside extraction and reconstitution (1982), Arch. Biochem. Biophys., 214, 223-230.
[Weyler 1985] Weyler, W.; Salach, J.I. Purification and properties of mitochondrial monoamine oxidase type A from human placenta (1985), J. Biol. Chem., 260, 13199-13207.
[McCauley 1978] McCauley, R. Properties of a monoamine oxidase from rat liver mitochondrial outer membranes (1978), Arch. Biochem. Biophys., 189, 8-13.
[Inagaki 1986] Inagaki, T.; Rao, N.A.; Yagi, K. Modulation by phospholipids of the activity of monoamine oxidase purified from pig liver (1986), J. Biochem., 100, 597-603.
[Balsa 1989] Balsa, M.D.; Gomez, N.; Unzeta, M. Characterization of monoamine oxidase activity present in human granulocytes and lymphocytes (1989), Biochim. Biophys. Acta, 992, 140-144.
[Dugal 1977] Dugal, B.S. Localization, purification and substrate specificity of monoamine oxidase (1977), Biochim. Biophys. Acta, 480, 56-69.
[Youdim 1987] Youdim, M.B.H.; Tenne, M. Assay and purification of liver monoamine oxidase (1987), Methods Enzymol., 142, 617-627.
[Ramsay 1991b] Ramsay, R.R. Kinetic mechanism of monoamine oxidase A (1991), Biochemistry, 30, 4624-4629.
[Husain 1982] Husain, M.; Edmondson, D.E.; Singer, T.P. Kinetic studies on the catalytic mechanism of liver monoamine oxidase (1982), Biochemistry, 21, 595-600.
[Lindström 1974] Lindström, A.; Olsson, B.; Petterson, G.; Szymanska, J. Kinetics of the interaction between pig-plasma benzylamine oxidase and various monoamines (1974), Eur. J. Biochem., 47, 99-105.
[Roth 1980] Roth, J.A.; Eddy, B.J. Kinetic properties of membrane-bound and Triton X-100-solubilized human brain monoamine oxidase (1980), Arch. Biochem. Biophys., 205, 260-266.
[Salach 1979] Salach, J.I. Monoamine oxidase from beef liver mitochondria: simplified isolation procedure, properties, and determination of its cysteinyl flavin content (1979), Arch. Biochem. Biophys., 192, 128-137.
[Gottowik 1993] Gottowik, J.; Cesura, A.M.; Malherbe, P.; Lang, G.; Da Prada, M. Characterization of wild-type and mutant forms of human monoamine oxidase A and B expressed in a mammalian cell line (1993), FEBS Lett., 317, 152-156.
[Kuttab 1994] Kuttab, S.; Kalgutkar, A.; Castagnoli, N.Jr. Mechanistic studies on the monoamine oxidase B catalyzed oxidation of 1,4-disubstituted tetrahydropyridines (1994), Chem. Res. Toxicol., 7, 740-744.
[Hiro 1996] Hiro, I.; Tsugeno, Y.; Hirashiki, I.; Ogata, F.; Ito, A. Characterization of rat monoamine oxidase A with noncovalently-bound FAD expressed in yeast cells (1996), J. Biochem., 120, 759-765.
[Herraiz 2005] Herraiz, T.; Chaparro, C. Human monoamine oxidase is inhibited by tobacco smoke: beta-carboline alkaloids act as potent and reversible inhibitors (2005), Biochem. Biophys. Res. Commun., 326, 378-386.
[Ucar 2002] Ucar, G. Substrate specificities of monoamine oxidase isoforms (2002), FABAD J. Pharm. Sci., 27, 149-156.
[Lee 2002] Lee, Y.; Ling, K.Q.; Lu, X.; Silverman, R.B.; Shepard, E.M.; Dooley, D.M.; Sayre, L.M. 3-Pyrrolines are mechanism-based inactivators of the quinone-dependent amine oxidases but only substrates of the flavin-dependent amine oxidases (2002), J. Am. Chem. Soc., 124, 12135-12143.
[Geha 2002] Geha, R.M.; Chen, K.; Wouters, J.; Ooms, F.; Shih, J.C. Analysis of conserved active site residues in monoamine oxidase A and B and their three-dimensional molecular modeling (2002), J. Biol. Chem., 277, 17209-17216.
[Markoglou 2004] Markoglou, N.; Hsuesh, R.; Wainer, I.W. Immobilized enzyme reactors based upon the flavoenzymes monoamine oxidase A and B (2004), J. Chromatogr. B, 804, 295-302.
[Egashira 2003] Egashira, T.; Takayama, F.; Sakai, K. Inhibition by Zn2+ of A-form monoamine oxidase in monkey brain mitochondria (2003), J. Pharm. Sci., 91, 239-245.
[Guimaraes 2003] Guimaraes, J.T.; Vindis, C.; Soares-da-Silva, P.; Parini, A. Differential substrate specificity of monoamine oxidase in the rat heart and renal cortex (2003), Life Sci., 73, 955-967.
[Dittmann 2004] Dittmann, K.; Riese, U.; Hamburger, M. HPLC-based bioactivity profiling of plant extracts: a kinetic assay for the identification of monoamine oxidase-A inhibitors using human recombinant monoamine oxidase-A (2004), Phytochemistry, 65, 2885-2891.
[Ucar 2005] Ucar, G.; Tas, C.; Tuemer, A. Monoamine oxidase inhibitory activities of the scorpion Mesobuthus gibbosus (Buthidae) venom peptides (2005), Toxicon, 45, 43-52.
[Jones 2005] Jones, T.Z.; Fleming, P.; Eyermann, C.J.; Gravestock, M.B.; Ramsay, R.R. Orientation of oxazolidinones in the active site of monoamine oxidase (2005), Biochem. Pharmacol., 70, 407-416.
[Li 2006] Li, M.; Binda, C.; Mattevi, A.; Edmondson, D.E. Functional role of the "aromatic cage" in human monoamine oxidase B: structures and catalytic properties of Tyr435 mutant proteins (2006), Biochemistry, 45, 4775-4784.
[Ochiai 2006] Ochiai, Y.; Itoh, K.; Sakurai, E.; Adachi, M.; Tanaka, Y. Substrate selectivity of monoamine oxidase A, monoamine oxidase B, diamine oxidase, and semicarbazide-sensitive amine oxidase in COS-1 expression systems (2006), Biol. Pharm. Bull., 29, 2362-2366.
[Vintem 2005] Vintem, A.P.; Price, N.T.; Silverman, R.B.; Ramsay, R.R. Mutation of surface cysteine 374 to alanine in monoamine oxidase A alters substrate turnover and inactivation by cyclopropylamines (2005), Bioorg. Med. Chem., 13, 3487-3495.
[Tao 2005] Tao, G.; Irie, Y.; Li, D.J.; Keung, W.M. Eugenol and its structural analogs inhibit monoamine oxidase A and exhibit antidepressant-like activity (2005), Bioorg. Med. Chem., 13, 4777-4788.
[Novaroli 2005] Novaroli, L.; Reist, M.; Favre, E.; Carotti, A.; Catto, M.; Carrupt, P.A. Human recombinant monoamine oxidase B as reliable and efficient enzyme source for inhibitor screening (2005), Bioorg. Med. Chem., 13, 6212-6217.
[Chimenti 2006a] Chimenti, F.; Secci, D.; Bolasco, A.; Chimenti, P.; Granese, A.; Carradori, S.; Befani, O.; Turini, P.; Alcaro, S.; Ortuso, F. Synthesis, molecular modeling studies, and selective inhibitory activity against monoamine oxidase of N,N-bis[2-oxo-2H-benzopyran]-3-carboxamides (2006), Bioorg. Med. Chem. Lett., 16, 4135-4140.
[Chimenti 2006b] Chimenti, F.; Bolasco, A.; Manna, F.; Secci, D.; Chimenti, P.; Granese, A.; Befani, O.; Turini, P.; Cirilli, R.; La Torre, F.; Alcaro, S.; Ortuso, F.; Langer, T. Synthesis, biological evaluation and 3D-QSAR of 1,3,5-trisubstituted-4,5-dihydro-(1H)-pyrazole derivatives as potent and highly selective monoamine oxidase A inhibitors (2006), Curr. Med. Chem., 13, 1411-1428.
[Hubalek 2005] Hubalek, F.; Binda, C.; Khalil, A.; Li, M.; Mattevi, A.; Castagnoli, N.; Edmondson, D.E. Demonstration of isoleucine 199 as a structural determinant for the selective inhibition of human monoamine oxidase B by specific reversible inhibitors (2005), J. Biol. Chem., 280, 15761-15766.
[Anichtchik 2006] Anichtchik, O.; Sallinen, V.; Peitsaro, N.; Panula, P. Distinct structure and activity of monoamine oxidase in the brain of zebrafish (Danio rerio) (2006), J. Comp. Neurol., 498, 593-610.
[Bertini 2005] Bertini, V.; Buffoni, F.; Ignesti, G.; Picci, N.; Trombino, S.; Iemma, F.; Alfei, S.; Pocci, M.; Lucchesini, F.; De Munno, A. Alkylamino derivatives of 4-aminomethylpyridine as inhibitors of copper-containing amine oxidases (2005), J. Med. Chem., 48, 664-670.
[Chimenti 2005] Chimenti, F.; Maccioni, E.; Secci, D.; Bolasco, A.; Chimenti, P.; Granese, A.; Befani, O.; Turini, P.; Alcaro, S.; Ortuso, F.; Cirilli, R.; La Torre, F.; Cardia, M.C.; Distinto, S. Synthesis, molecular modeling studies, and selective inhibitory activity against monoamine oxidase of 1-thiocarbamoyl-3,5-diaryl-4,5-dihydro-(1H)-pyrazole derivatives (2005), J. Med. Chem., 48, 7113-7122.
[Catto 2006] Catto, M.; Nicolotti, O.; Leonetti, F.; Carotti, A.; Favia, A.D.; Soto-Otero, R.; Mendez-Alvarez, E.; Carotti, A. Structural insights into monoamine oxidase inhibitory potency and selectivity of 7-substituted coumarins from ligand- and target-based approaches (2006), J. Med. Chem., 49, 4912-4925.
[Carpene 2006] Carpene, C.; Daviaud, D.; Boucher, J.; Bour, S.; Visentin, V.; Gres, S.; Duffaut, C.; Fontana, E.; Testar, X.; Saulnier-Blache, J.S.; Valet, P. Short- and long-term insulin-like effects of monoamine oxidases and semicarbazide-sensitive amine oxidase substrates in cultured adipocytes (2006), Metab. Clin. Exp., 55, 1397-1405.
[Palaska 2008] Palaska, E.; Aydin, F.; Ucar, G.; Erol, D. Synthesis and monoamine oxidase inhibitory activities of 1-thiocarbamoyl-3,5-diphenyl-4,5-dihydro-1H-pyrazole derivatives (2008), Arch. Pharm., 341, 209-215.
[Upadhyay 2008a] Upadhyay, A.K.; Wang, J.; Edmondson, D.E. Comparison of the structural properties of the active site cavities of human and rat monoamine oxidase A and B in their soluble and membrane-bound forms (2008), Biochemistry, 47, 526-536.
[Gökhan-Kelekci 2007] Gökhan-Kelekci, N.; Yabanoglu, S.; Küepeli, E.; Salgin, U.; Özgen, O.; Ucar, G.; Ye?ilada, E.; Kendi, E.; Yesilada, A.; Bilgin, A.A. A new therapeutic approach in Alzheimer disease: some novel pyrazole derivatives as dual MAO-B inhibitors and antiinflammatory analgesics (2007), Bioorg. Med. Chem., 15, 5775-5786.
[Ke 2008] Ke, S.; Li, Z.; Qian, X. 1,3,4-Oxadiazole-3(2H)-carboxamide derivatives as potential novel class of monoamine oxidase (MAO) inhibitors: synthesis, evaluation, and role of urea moiety (2008), Bioorg. Med. Chem., 16, 7565-7572.
[Chimenti 2008] Chimenti, F.; Fioravanti, R.; Bolasco, A.; Manna, F.; Chimenti, P.; Secci, D.; Rossi, F.; Turini, P.; Ortuso, F.; Alcaro, S.; Cardia, M.C. Synthesis, molecular modeling studies and selective inhibitory activity against MAO of N1-propanoyl-3,5-diphenyl-4,5-dihydro-(1H)-pyrazole derivatives (2008), Eur. J. Med. Chem., 43, 2262-2267.
[Coatrieux 2007] Coatrieux, C.; Sanson, M.; Negre-Salvayre, A.; Parini, A.; Hannun, Y.; Itohara, S.; Salvayre, R.; Auge, N. MAO-A-induced mitogenic signaling is mediated by reactive oxygen species, MMP-2, and the sphingolipid pathway (2007), Free Radic. Biol. Med., 43, 80-89.
[Basu 2007] Basu, N.; Scheuhammer, A.M.; Evans, R.D.; OBrien, M.; Chan, H.M. Cholinesterase and monoamine oxidase activity in relation to mercury levels in the cerebral cortex of wild river otters (2007), Hum. Exp. Toxicol., 26, 213-220.
[Herraiz 2007] Herraiz, T. Identification and occurrence of beta-carboline alkaloids in raisins and inhibition of monoamine oxidase (MAO) (2007), J. Agric. Food Chem., 55, 8534-8540.
[Carotti 2007] Carotti, A.; Catto, M.; Leonetti, F.; Campagna, F.; Soto-Otero, R.; Mendez-Alvarez, E.; Thull, U.; Testa, B.; Altomare, C. Synthesis and monoamine oxidase inhibitory activity of new pyridazine-, pyrimidine- and 1,2,4-triazine-containing tricyclic derivatives (2007), J. Med. Chem., 50, 5364-5371.
[Chimenti 2007] Chimenti, F.; Maccioni, E.; Secci, D.; Bolasco, A.; Chimenti, P.; Granese, A.; Befani, O.; Turini, P.; Alcaro, S.; Ortuso, F.; Cardia, M.C.; Distinto, S. Selective inhibitory activity against MAO and molecular modeling studies of 2-thiazolylhydrazone derivatives (2007), J. Med. Chem., 50, 707-712.
[La Regina 2007] La Regina, G.; Silvestri, R.; Artico, M.; Lavecchia, A.; Novellino, E.; Befani, O.; Turini, P.; Agostinelli, E. New pyrrole inhibitors of monoamine oxidase: synthesis, biological evaluation, and structural determinants of MAO-A and MAO-B selectivity (2007), J. Med. Chem., 50, 922-931.
[Akyuez 2007] Akyuez, M.A.; Erdem, S.S.; Edmondson, D.E. The aromatic cage in the active site of monoamine oxidase B: effect on the structural and electronic properties of bound benzylamine and p-nitrobenzylamine (2007), J. Neural Transm., 114, 693-698.
[Cruz 2007] Cruz, F.; Edmondson, D.E. Kinetic properties of recombinant MAO-A on incorporation into phospholipid nanodisks (2007), J. Neural Transm., 114, 699-702.
[Sunal 2007] Sunal, S.G.; Yabanoglu, S.; Yesilada, A.; Ucar, G. Monoamine oxidase inhibitory activities of novel 3,4-dihydroquinolin-(1H)-2-one derivatives (2007), J. Neural Transm., 114, 717-719.
[Wang 2007] Wang, J.; Edmondson, D.E. Do monomeric vs dimeric forms of MAO-A make a difference? A direct comparison of the catalytic properties of rat and human MAO-As (2007), J. Neural Transm., 114, 721-724.
[Speiser 2008] Speiser, Z.; Fine, T.; Litinetsky, L.; Eliash, S.; Blaugrund, E.; Cohen, S. Differential behavioral syndrome evoked in the rats after multiple doses of SSRI fluoxetine with selective MAO inhibitors rasagiline or selegiline (2008), J. Neural Transm., 115, 107-116.
[Gabilondo 2008] Gabilondo, A.M.; Hostalot, C.; Garibi, J.M.; Meana, J.J.; Callado, L.F. Monoamine oxidase B activity is increased in human gliomas (2008), Neurochem. Int., 52, 230-234.
[Ramadan 2007] Ramadan, Z.B.; Wrang, M.L.; Tipton, K.F. Species differences in the selective inhibition of monoamine oxidase (1-methyl-2-phenylethyl)hydrazine and its potentiation by cyanide (2007), Neurochem. Res., 32, 1783-1790.
[Lee 2008b] Lee, S.A.; Hwang, J.S.; Han, X.H.; Lee, C.; Lee, M.H.; Choe, S.G.; Hong, S.S.; Lee, D.; Lee, M.K.; Hwang, B.Y. Methylpiperate derivatives from Piper longum and their inhibition of monoamine oxidase (2008), Arch. Pharm. Res., 31, 679-683.
[Vilches-Herrera 2009] Vilches-Herrera, M.; Miranda-Sepulveda, J.; Rebolledo-Fuentes, M.; Fierro, A.; Luehr, S.; Iturriaga-Vasquez, P.; Cassels, B.K.; Reyes-Parada, M. Naphthylisopropylamine and N-benzylamphetamine derivatives as monoamine oxidase inhibitors (2009), Bioorg. Med. Chem., 17, 2452-2460.
[Senatori 2009] Senatori, O.; Setini, A.; Scirocco, A.; Nicotra, A. Effect of short-time exposures to nickel and lead on brain monoamine oxidase from Danio rerio and Poecilia reticulata (2009), Environ. Toxicol., 24, 309-313.
[Wu 2009] Wu, J.B.; Chen, K.; Li, Y.; Lau, Y.F.; Shih, J.C. Regulation of monoamine oxidase A by the SRY gene on the Y chromosome (2009), FASEB J., 23, 4029-4038.
[Dunn 2008] Dunn, R.V.; Marshall, K.R.; Munro, A.W.; Scrutton, N.S. The pH dependence of kinetic isotope effects in monoamine oxidase A indicates stabilization of the neutral amine in the enzyme-substrate complex (2008), FEBS J., 275, 3850-3858.
[Wang 2009a] Wang, J.; Harris, J.; Mousseau, D.D.; Edmondson, D.E. Mutagenic probes of the role of Ser209 on the cavity shaping loop of human monoamine oxidase A (2009), FEBS J., 276, 4569-4581.
[van Diermen 2009] van Diermen, D.; Marston, A.; Bravo, J.; Reist, M.; Carrupt, P.A.; Hostettmann, K. Monoamine oxidase inhibition by Rhodiola rosea L. roots (2009), J. Ethnopharmacol., 122, 397-401.
[Perez-Neri 2009] Perez-Neri, I.; Montes, S.; Rios, C. Inhibitory effect of dehydroepiandrosterone on brain monoamine oxidase activity: in vivo and in vitro studies (2009), Life Sci., 85, 652-656.
[Wang 2009b] Wang, J.; Edmondson, D.E. High-level expression and purification of rat monoamine oxidase A (MAO A) in Pichia pastoris: comparison with human MAO A (2009), Protein Expr. Purif., 70, 211-217.
[Saidemberg 2009] Saidemberg, D.M.; Ferreira, M.A.; Takahashi, T.N.; Gomes, P.C.; Cesar-Tognoli, L.M.; da Silva-Filho, L.C.; Tormena, C.F.; da Silva, G.V.; Palma, M.S. Monoamine oxidase inhibitory activities of indolylalkaloid toxins from the venom of the colonial spider Parawixia bistriata: functional characterization of PwTX-I (2009), Toxicon, 54, 717-724.
[Iagodina 2008] Iagodina, O. Comparative study of catalytic properties of mink and rat liver monoamine oxidase (2008), Zh. Evol. Biokhim. Fiziol., 44, 570-576.
[Goekhan-Kelekci 2009] Goekhan-Kelekci, N.; Simsek, O.O.; Ercan, A.; Yelekci, K.; Sahin, Z.S.; I?ik, S.; Ucar, G.; Bilgin, A.A. Synthesis and molecular modeling of some novel hexahydroindazole derivatives as potent monoamine oxidase inhibitors (2009), Bioorg. Med. Chem., 17, 6761-6772.
[Strydom 2010] Strydom, B.; Malan, S.F.; Castagnoli, N.; Bergh, J.J.; Petzer, J.P. Inhibition of monoamine oxidase by 8-benzyloxycaffeine analogues (2010), Bioorg. Med. Chem., 18, 1018-1028.
[Luehr 2010] Luehr, S.; Vilches-Herrera, M.; Fierro, A.; Ramsay, R.R.; Edmondson, D.E.; Reyes-Parada, M.; Cassels, B.K.; Iturriaga-Vasquez, P. 2-Arylthiomorpholine derivatives as potent and selective monoamine oxidase B inhibitors (2010), Bioorg. Med. Chem., 18, 1388-1395.
[Ke 2009] Ke, S.; Qian, X.; Liu, F.; Wang, N.; Yang, Q.; Li, Z. Novel 4H-1,3,4-oxadiazin-5(6H)-ones with hydrophobic and long alkyl chains: design, synthesis, and bioactive diversity on inhibition of monoamine oxidase, chitin biosynthesis and tumor cell (2009), Eur. J. Med. Chem., 44, 2113-2121.
[Prins 2010] Prins, L.H.; Petzer, J.P.; Malan, S.F. Inhibition of monoamine oxidase by indole and benzofuran derivatives (2010), Eur. J. Med. Chem., 45, 4458-4466.
[Herraiz 2010] Herraiz, T.; Gonzalez, D.; Ancin-Azpilicueta, C.; Aran, V.J.; Guillen, H. beta-Carboline alkaloids in Peganum harmala and inhibition of human monoamine oxidase (MAO) (2010), Food Chem. Toxicol., 48, 839-845.
[BRENDA reference 712076] BRENDA reference 712076 
[Arslan 2010] Arslan, B.K.; Edmondson, D.E. Expression of zebrafish (Danio rerio) monoamine oxidase (MAO) in Pichia pastoris: purification and comparison with human MAO A and MAO B (2010), Protein Expr. Purif., 70, 290-297.
[Cui 2013] Cui, Z.; Zhang, Y.; Inoue, H.; Yogo, S.; Hirasawa, E. Purification and molecular analysis of a monoamine oxidase isolated from Narcissus tazetta (2013), Biosci. Biotechnol. Biochem., 77, 1728-1733.
[Milczek 2011] Milczek, E.M.; Binda, C.; Rovida, S.; Mattevi, A.; Edmondson, D.E. The gating residues Ile199 and Tyr326 in human monoamine oxidase B function in substrate and inhibitor recognition (2011), FEBS J., 278, 4860-4869.
[Yagodina 2010] Yagodina, O.; Basova, I. Comparative enzymological study of catalytic properties of liver monoamine oxidases in frogs (2010), J. Evol. Biochem. Physiol., 46, 350-356.
[Basova 2013a] Basova, I.; Yagodina, O. Reactivity of liver monoamine oxidase in the seal Phoca hispida ladogensis (2013), J. Evol. Biochem. Physiol., 49, 138-144.
[Yagodina 2013a] Yagodina, O.; Basova, I. Liver monoamine oxidase activity of the lamprey Lampetra fluviatilis. The substrate-inhibitor specificity (2013), J. Evol. Biochem. Physiol., 49, 53-58.
[Pisani 2013] Pisani, L.; Barletta, M.; Soto-Otero, R.; Nicolotti, O.; Mendez-Alvarez, E.; Catto, M.; Introcaso, A.; Stefanachi, A.; Cellamare, S.; Altomare, C.; Carotti, A. Discovery, biological evaluation, and structure-activity and -selectivity relationships of 6'-substituted (E)-2-(benzofuran-3(2H)-ylidene)-N-methylacetamides, a novel class of potent and selective monoamine oxidase inhibitors (2013), J. Med. Chem., 56, 2651-2664.
[Bonaiuto 2013] Bonaiuto, E.; Milelli, A.; Cozza, G.; Tumiatti, V.; Marchetti, C.; Agostinelli, E.; Fimognari, C.; Hrelia, P.; Minarini, A.; Di Paolo, M.L. Novel polyamine analogues from substrates towards potential inhibitors of monoamine oxidases (2013), Eur. J. Med. Chem., 70, 88-101 .
[Dasgupta 2017] Dasgupta, S.; Mukherjee, S.; Mukhopadhyay, B.P.; Banerjee, A.; Mishra, D.K. Recognition dynamics of dopamine to human monoamine oxidase B role of Leu171/Gln206 and conserved water molecules in the active site cavity (2017), J. Biomol. Struct. Dyn., 24, 1-24 .
[Yagodina 2013b] Yagodina, O.; Basova, I. Comparative enzymologic study of catalytical properties of liver monoamine oxidases of sturgeon fish (2013), J. Evol. Biochem. Physiol., 49, 300-308 .
[Basova 2013b] Basova, I.; Yagodina, O. Enzymologic characteristics of monoamine oxidase from liver of the skipjack tuna Katsuwonus pelamis (2013), J. Evol. Biochem. Physiol., 49, 562-569 .
[Basova 2015] Basova, I.; Basova, N.; Yagodina, O. Catalytic properties of liver monoamine oxidase in the chum salmon Oncorhynchus keta (2015), J. Evol. Biochem. Physiol., 51, 370-377 .
[Ramesh 2014] Ramesh, H.; Woodley, J. Process characterization of a monoamine oxidase (2014), J. Mol. Catal. B, 106, 124-131 .
[Rios-Solis 2015] Rios-Solis, L.; Mothia, B.; Yi, S.; Zhou, Y.; Micheletti, M.; Lye, G. High throughput screening of monoamine oxidase (MAO-N-D5) substrate selectivity and rapid kinetic model generation (2015), J. Mol. Catal. B, 120, 100-110 .
[Sampaio 2016] Sampaio, T.B.; Da Rocha, J.T.; Prigol, M.; Saraiva, R.A.; Nogara, P.F.; Stein, A.L.; da Rocha, J.B.; Zeni, G.; Nogueira, C.W. 4-Organoseleno-isoquinolines selectively and reversibly inhibit the cerebral monoamine oxidase B activity (2016), J. Mol. Neurosci., 59, 135-145 .
[Herter 2018] Herter, S.; Medina, F.; Wagschal, S.; Benhaaim, C.; Leipold, F.; Turner, N. Mapping the substrate scope of monoamine oxidase (MAO-N) as a synthetic tool for the enantioselective synthesis of chiral amines (2018), Bioorg. Med. Chem., 26, 1338-1346 .
[Chirkova 2018] Chirkova, Z.; Kabanova, M.; Filimonov, S.; Abramov, I.; Petzer, A.; Engelbrecht, I.; Petzer, J.; Yu Suponitsky, K.; Veselovsky, A. An investigation of the monoamine oxidase inhibition properties of pyrrolo[3,4-f]indole-5,7-dione and indole-5,6-dicarbonitrile derivatives (2018), Drug Dev. Res., 79, 81-93 .
[Herraiz 2018] Herraiz, T.; Flores, A.; Fernandez, L. Analysis of monoamine oxidase (MAO) enzymatic activity by high-performance liquid chromatography-diode array detection combined with an assay of oxidation with a peroxidase and its application to MAO inhibitors from foods and plants (2018), J. Chromatogr. B Analyt. Technol. Biomed. Life Sci., 1073, 136-144 .